Organism: Homo sapiens
Source: OmniPath, functional category of intercellular communication
Parent category: secreted enzyme

Members (3):
GPX3, GPX6, SELENOP

Category: glutathione peroxidase